Curated chemical-gene interactions, Comparative Toxicogenomics Database
Organism: Danio rerio

Effects on cell and tissue processes:
- the compound affects regulation of heart rate, in Embryo, Nonmammalian (PMID 27191126)
- the compound inhibits the reaction [Acetylcarnitine inhibits the reaction [Ketamine affects regulation of heart rate]], in Embryo, Nonmammalian (PMID 27191126)
- the compound inhibits the reaction [Acetylcarnitine inhibits the reaction [[Verapamil co-treated with Ketamine] affects regulation of heart rate]], in Embryo, Nonmammalian (PMID 27191126)

Compound: oligomycin A (MeSH C031004)
